Operon: decR
Organism: Escherichia coli K-12 MG1655
Source: RegulonDB 14.5
Location: 468383-468841, forward strand
Promoter sequences: the transcription start is the capital letter

Genes in order:
1. decR (b0447): DNA-binding transcriptional activator DecR

Transcription units:
- decR, from promoter decRp (sigma70), start -31 from decR, sequence tgccgtggtgtttaaaccgcacagaataaattgtcgtgatttcacctttaaaataaaattAaaagagaaaaaaattctctg; activated by SoxS, MarA. Weak evidence.
